Target: α2C-adrenoceptor
Class: G protein-coupled receptor
Family: Adrenoceptors
Genes: human ADRA2C; mouse Adra2c; rat Adra2c

Ligands:
Endogenous: (-)-adrenaline (agonist, full agonist; pKi 4.9-5.8; human; PMID 9605427, 36101495)
Endogenous: (-)-noradrenaline (agonist, full agonist; pKi 4.5-6.8; human; PMID 9824686, 9605427, 36101495, 25080296)
Approved drug: (-)-adrenaline (agonist, full agonist; pIC50 6.7; human; PMID 36101495)
Approved drug: (-)-noradrenaline (agonist, full agonist; pIC50 6.5-8.6; human; PMID 36101495, 25080296)
Approved drug: apraclonidine (agonist; pKi 7.5; human; PMID 8784451, 36101495)
Approved drug: brimonidine (UK14304) (agonist; pKi 5.7-7.6; human; PMID 9824686, 9605427, 9760042, 9227000, 36101495)
Approved drug: brimonidine (UK14304) (agonist; pIC50 8.0-8.5; human; PMID 36101495, 25080296)
Approved drug: bromocriptine (agonist; pKi 7.6; human; PMID 36101495)
Approved drug: bromocriptine (agonist; pIC50 7.4; human; PMID 36101495)
Approved drug: clonidine (agonist; pIC50 7.5-7.7; human; PMID 36101495, 25080296)
Approved drug: clonidine (agonist; pKi 6.0-7.8; human; PMID 9824686, 9605427, 9760042, 36101495)
Approved drug: dexmedetomidine (agonist; pIC50 9.2; human; PMID 36101495)
Approved drug: dexmedetomidine (agonist; pKi 7.0-9.3; human; PMID 9824686, 9605427, 9760042, 36101495)
Approved drug: guanabenz (agonist; pIC50 6.0-7.9; human; PMID 36101495, 25080296)
Approved drug: guanabenz (agonist; pKd 6.4; human; PMID 36101495)
Approved drug: guanfacine (agonist; pIC50 7.2; human; PMID 36101495)
Approved drug: guanfacine (agonist; pKi 5.4-6.2; human; PMID 9605427, 36101495)
Approved drug: lofexidine (agonist; pKi 7.2; human; PMID 22341244)
Approved drug: moxonidine (agonist; pIC50 6.3-6.6; human; PMID 36101495, 25080296)
Approved drug: moxonidine (agonist; pKi 4.8; human; PMID 36101495)
Approved drug: naphazoline (agonist; pKi 6.4; human; PMID 36101495)
Approved drug: naphazoline (agonist; pIC50 7.1; human; PMID 36101495)
Approved drug: oxymetazoline (agonist; pIC50 7.4-8.2; human; PMID 36101495, 25080296)
Approved drug: oxymetazoline (agonist; pKi 6.4-6.7; human; PMID 9605427, 7996470, 36101495, 25080296)
Approved drug: pergolide (agonist; pKi 7.2; human; PMID 12388666)
Approved drug: xylometazoline (agonist; pKi 7.0; human; PMID 36101495)
Approved drug: xylometazoline (agonist; pIC50 7.2; human; PMID 36101495)
Approved drug: apomorphine (antagonist; pKi 7.4; human; PMID 12388666)
Approved drug: bromocriptine (antagonist; pKi 7.6; human; PMID 12388666, 36101495)
Approved drug: cabergoline (antagonist; pKi 7.7; human; PMID 12388666)
Approved drug: chlorpromazine (antagonist; pKi 5.9-7.4; human; PMID 1353247, 7908642, 35224877)
Approved drug: lisuride (antagonist; pKi 9.3-9.9; human; PMID 12388666, 9227000, 35224877)
Approved drug: lurasidone (antagonist; pKi 7.3-8.0; human; PMID 20404009, 35224877)
Approved drug: mirtazapine (antagonist; pIC50 6.7; human; PMID 10636247)
Approved drug: mirtazapine (antagonist; pKi 7.0-7.7; human; PMID 15771415, 35224877)
Approved drug: phentolamine (antagonist; pKi 7.6-7.9; human; PMID 2849109, 15655528, 12770928)
Approved drug: prazosin (antagonist, selective; pKi 6.5-8.0; human; PMID 7996470, 1353247, 7908642, 35224877)
Approved drug: terguride (antagonist; pKi 9.1; human; PMID 12388666)
Approved drug: tolazoline (antagonist, non-selective; pKi 5.4; human; PMID 9605427)
Approved drug: yohimbine (antagonist, non-selective; pKi 8.0-8.8; human; PMID 7996470, 1353247, 7908642, 35224877)
Approved drug: yohimbine (antagonist; pIC50 6.5-8.2; human; PMID 25080296)
(±)-adrenaline (agonist, full agonist; pKi 5.8-6.2; human; PMID 9605427)
[125I]p-iodoclonidine (agonist, partial agonist; pKd 8.9; human; PMID 8930173)
detomidine (agonist; pIC50 8.5; human; PMID 36101495)
detomidine (agonist; pKi 7.1; human; PMID 36101495)
medetomidine (agonist; pKi 7.5; human; PMID 36101495)
medetomidine (agonist; pIC50 9.3; human; PMID 36101495)
xylazine (agonist; pKi 4.8-5.9; human; PMID 9605427, 36101495)
xylazine (agonist; pIC50 6.8; human; PMID 36101495)
ARC-239 (antagonist, selective; pKi 6.9-7.5; human; PMID 2849109, 10531390, 15655528, 12770928)
BRL44408 (antagonist; pKi 6.2-6.8; human; PMID 7996470, 35224877)
EGIS-11150 (antagonist; pKi 7.9; human; PMID 22824189)
JP1302 (antagonist, selective; pKB 6.9-7.8; human; PMID 17220913, 35224877)
MK-912 (antagonist; pIC50 8.2-9.6; human; PMID 25080296)
MK-912 (antagonist; pKi 9.8-10.0; human; PMID 35224877)
ORM-10921 (antagonist; pKi 8.9; human; PMID 23718812)
ORM-10921 (antagonist; pKB 9.8; human; PMID 23718812)
ORM-12741 (antagonist; pKi 10.1-11.0; human; PMID 33296042)
RS79948 (antagonist; pKi 9.4; human; PMID 35224877)
RX821002 (antagonist; pKi 8.1-8.8; human; PMID 7996470, 35224877)
WB 4101 (antagonist; pKi 8.2-9.4; human; PMID 7996470, 1353247, 7908642, 35224877)
[11C]-ORM-13070 (antagonist; human; PMID 25530024, 33296042, 24799619)
[3H]MK-912 (antagonist; pKd 10.1; human; PMID 7996470)
[3H]RX821002 (antagonist; pKd 8.2-9.2; human; PMID 8819505, 7908642, 35224877)
[3H]rauwolscine (antagonist; pKd 9.1-9.9; human; PMID 8819505, 1353247, 35224877)
all-trans-4-oxo-retinoic acid (antagonist; pKi 7.7; human; PMID 15771415)
atipamezole (antagonist; pKi 8.4-8.5; human; PMID 35224877)
idazoxan (antagonist; pKi 6.6-7.7; human; PMID 35224877)
piribedil (antagonist; pKi 7.2; human; PMID 12388666)
rauwolscine (antagonist; pKi 9.1; human; PMID 7996470)
roxindole (antagonist; pKi 8.8; human; PMID 12388666)
spiroxatrine (antagonist; pKi 8.7-9.0; human; PMID 7996470, 35224877)